Left side:
- L-tyrosyl-tRNA(Tyr): GENERIC:9706; reactive part 3'-(L-tyrosyl)adenylyl group (CHEBI:78536)
- acetyl-CoA [acetyl-CoA(4−)]: CHEBI:57288; formula C23H34N7O17P3S, charge -4; SMILES CC(=O)SCCNC(=O)CCNC(=O)[C@H](O)C(C)(C)COP(=O)([O-])OP(=O)([O-])OC[C@H]1O[C@@H](n2cnc3c(N)ncnc32)[C@H](O)[C@@H]1OP(=O)([O-])[O-]
Right side:
- N-acetyl-L-tyrosyl-tRNA(Tyr): GENERIC:19809; reactive part 3'-(N-acetyl-L-tyrosyl)adenylyl residue (CHEBI:232076)
- CoA [coenzyme A(4−)]: CHEBI:57287; formula C21H32N7O16P3S, charge -4; SMILES CC(C)(COP(=O)([O-])OP(=O)([O-])OC[C@H]1O[C@@H](n2cnc3c(N)ncnc32)[C@H](O)[C@@H]1OP(=O)([O-])[O-])[C@@H](O)C(=O)NCCC(=O)NCCS
Reaction SMILES (left to right): *P(=O)([O-])OC[C@H]1O[C@@H](N2C=NC3=C2N=CN=C3N)[C@H](O)[C@@H]1OC(=O)[C@@H](N)CC1=CC=C(O)C=C1.CC(=O)SCCNC(=O)CCNC(=O)[C@H](O)C(C)(C)COP(=O)([O-])OP(=O)([O-])OC[C@H]1O[C@@H](N2C=NC3=C2N=CN=C3N)[C@H](O)[C@@H]1OP(=O)([O-])[O-]>>*P(=O)([O-])OC[C@H]1O[C@@H](N2C=NC3=C2N=CN=C3N)[C@H](O)[C@@H]1OC(=O)[C@H](CC1=CC=C(O)C=C1)NC(C)=O.CC(C)(COP(=O)([O-])OP(=O)([O-])OC[C@H]1O[C@@H](N2C=NC3=C2N=CN=C3N)[C@H](O)[C@@H]1OP(=O)([O-])[O-])[C@@H](O)C(=O)NCCC(=O)NCCS
Status: approved, chemically balanced.

Literature: PMID:29777131

These participants make up RHEA:82091: L-tyrosyl-tRNA(Tyr) + acetyl-CoA = N-acetyl-L-tyrosyl-tRNA(Tyr) + CoA
Specific form of: L-alpha-aminoacyl-tRNA + acetyl-CoA = N-acetyl-L-alpha-aminoacyl-tRNA + CoA + H(+) (RHEA:82059)
